ENT2 (SGD:S000004196)
Organism: Saccharomyces cerevisiae S288C
Type: Gene Ontology causal activity model

Annotated activities:
- ENT2 has clathrin binding [sequence similarity: PMID 10449404]
- ENT2 acts in actin cortical patch assembly [mutant phenotype: PMID 10449404]
- ENT2 acts in actin filament organization [mutant phenotype: PMID 10449404]
- ENT2 acts in endocytosis [mutant phenotype: PMID 10449404]
Other statements:
- ENT2 (located in mating projection tip) [high throughput direct assay: PMID 19053807]